OR1J2 (olfactory receptor, family 1, subfamily J, member 2)
Signalling relations curated in SPIKE. Organism: Homo sapiens.

- Member of: Olfactory receptors-F1 (family)